Pathway figure: Canonical pathway for the synthesis of PEA via N-acyltransferases (NATs) and N-acylphosphatidylethanolamines (NAPE)–phospholipase D
Paper: The Basal Pharmacology of Palmitoylethanolamide. Linda Rankin, et al. Int J Mol Sci. 2020 Nov;21(21):7942. PMC7662788, F5

Caption: The canonical pathway for the synthesis of PEA via N-acyltransferases (NATs) and N-acylphosphatidylethanolamines (NAPE)–phospholipase D. The catabolism of PEA is also shown in the figure, which is based upon of [] and of [].
